(S)-Carnitine
KEGG compound C15025
Also called: D-Carnitine

Properties
- Formula: C7H15NO3
- Exact mass: 161.1052
- Mol weight: 161.20

Reactions
- (S)-Carnitine + NAD+ <=> 3-Dehydrocarnitine + NADH + H+ (R01921, EC 1.1.1.254)

Cross-references
- CAS: 541-14-0
- PubChem: 17396022
- ChEBI: 11060
- PDB-CCD: DCK[PDBj]
- NIKKAJI: J94.155G
